Kinetic measurements of one enzymatic reaction
Bacillus subtilis: FMN reductase (NADPH) (EC 1.5.1.38), nfrA1 (P39605). Source: Purification and characterization of NfrA1, a Bacillus subtilis nitro/flavin reductase capable of interacting with the bacterial luciferase (PMID 9836433).
  - forward direction; rate law Ping Pong Bi Bi; recombinant; pH 7, 23 °C; Vmax 0.001617 mol s^-1 g^-1, Vmax/Km(Nitrofurazone) 98.33 l g^-1 s^-1, concentration(NADPH) 0.0001 M, Vmax 0.001017 mol s^-1 g^-1, Km(NADPH) 8.5e-07 M, concentration(Nitrofurazone) 0.0001 M, Vmax/Km(NADPH) 1200 l g^-1 s^-1, Km(Nitrofurazone) 1.63e-05 M
Escherichia coli: With NAD or NADP as acceptor (EC 1.7.1), nfsA (P17117). Source: Biochemical characterization of NfsA, the Escherichia coli major nitroreductase exhibiting a high amino acid sequence homology to Frp, a Vibrio harveyi flavin oxidoreductase (PMID 8755878).
  - forward direction; cofactor Riboflavin-5-phosphate; rate law Ping Pong Bi Bi; recombinant; 23 °C; Km(Nitrofurazone) 5.5e-06 M, Km(NADPH) 1.1e-05 M, concentration(NADPH) 3e-06 to 1e-05 M, concentration(Nitrofurazone) 5e-05 to 0.0001 M
Escherichia coli: With NAD or NADP as acceptor (EC 1.7.1), nfsB (P38489). Source: Structural and mechanistic studies of Escherichia coli nitroreductase with the antibiotic nitrofurazone. Reversed binding orientations in different redox states of the enzyme (PMID 15684426).
  - forward direction; cofactor Riboflavin-5-phosphate; rate law Michaelis-Menten; recombinant; 25 °C; concentration(Nitrofurazone) 0.00075 M, Km(NADPH) 7e-06 ± 1e-06 M, concentration(NADPH) 0 to 6e-05 M, kcat 11.3 ± 0.3 s^-1
  - forward direction; cofactor Riboflavin-5-phosphate; rate law Michaelis-Menten; recombinant; 25 °C; kcat 10.5 ± 0.2 s^-1, concentration(Nitrofurazone) 0 to 0.00075 M, Km(Nitrofurazone) 0.00017 ± 1.3e-05 M, concentration(NADPH) 6e-05 M
Vibrio harveyi: FMN reductase (NADPH) (EC 1.5.1.38), frp (Q56691). Source: Purification and characterization of NfrA1, a Bacillus subtilis nitro/flavin reductase capable of interacting with the bacterial luciferase (PMID 9836433).
  - forward direction; rate law Ping Pong Bi Bi; recombinant; pH 7, 23 °C; Km(NADPH) 1.24e-05 M, Vmax 0.002367 mol s^-1 g^-1, Km(Nitrofurazone) 1.95e-05 M, concentration(Nitrofurazone) 0.0001 M, concentration(NADPH) 0.0001 M, Vmax/Km(NADPH) 200 l g^-1 s^-1, Vmax 0.002417 mol s^-1 g^-1, Vmax/Km(Nitrofurazone) 121.7 l g^-1 s^-1

Reaction: H+ + NADPH + Nitrofurazone <-> NADP+ + Reduced nitrofurazone (SABIO-RK)